Kinetic measurements of one enzymatic reaction
Homo sapiens: medium-chain-acyl-CoA dehydrogenase (EC 1.3.8.7), GCDH (Q92947). Source: Alternate substrates of human glutaryl-CoA dehydrogenase: structure and reactivity of substrates, and identification of a novel 2-enoyl-CoA product (PMID 11802727).
  forward direction; rate law Michaelis-Menten; recombinant; pH 8, 25 °C; kcat/Km(5-Hexenoyl-CoA) 1.2e+05 M^-1 s^-1, Km(5-Hexenoyl-CoA) 0.000105 ± 1.3e-05 M, concentration(5-Hexenoyl-CoA) 0 to 3e-05 M, kcat 13.1 ± 0.7 s^-1, concentration(Acceptor) 0.0002 M

Reaction: Acceptor + 5-Hexenoyl-CoA <-> Reduced acceptor + Hexa-2,5-dienoyl-CoA (SABIO-RK)